Pathway figure: Temporal changes in inflammatory mitochondria-enriched microRNAs following traumatic brain injury and effects of miR-146a nanoparticle delivery
Paper: Temporal changes in inflammatory mitochondria-enriched microRNAs following traumatic brain injury and effects of miR-146a nanoparticle delivery. Wang-Xia Wang, et al. Neural Regen Res. 2021 Mar;16(3):514-522. PMC7996041, F5
Automatic matches of the figure's words to Homo sapiens gene names (unchecked): MYD88, IRAK4, IRAK1, TRAF6

Caption: MiR-146a is a negative regulator of the NF-κB signaling pathway.MiR-146a targets TNF receptor-associated factor 6 (TRAF6) and interleukin-1 receptor-associated kinase 1 (IRAK1), two upstream adaptor proteins on the nuclear factor-kappaB (NF-κB) pathway thus inhibiting synthesis of pro-inflammatory cytokines. Interestingly, NF-κB induces miR-146a transcription to control the miR-146a levels in the cells. This feedback mechanism may contribute to maintaining a delicate equilibrium of pro-inflammatory and anti-inflammatory states in normal physiological conditions, which is often disrupted in pathological conditions and under cellular stresses such as following TBI. Thus, manipulation of miR-146a levels may have therapeutic benefits in intervening undesirable inflammatory responses related to cellular stressors. DAMPs: Damage-associated molecular pattern molecules; IKK: IkappaB kinase; IκB: IkappaB; IL-1R: interleukin-1 receptor; MYD88: myeloid differentiation primary response 88; PAMPs: pathogen-associated molecular pattern molecules; TLR: Toll-like receptor.
